MNXR103890: RE3411

Reaction: (13S)-hydroperoxy-(9Z,11E)-octadecadienoate (MNXM1104179) + H2O (WATER) = nonanoate (MNXM12480) + 4-Hydroperoxy-2-nonenal (MNXM14753)
Mass and charge balanced.
Compounds:
- (13S)-hydroperoxy-(9Z,11E)-octadecadienoate (MNXM1104179; chebi:57466), C18H31O4, charge -1, SMILES CCCCC[C@@H](/C=C/C=C\CCCCCCCC(=O)[O-])OO
- H2O (WATER; mnx:WATER), H2O, charge 0, SMILES [H]O[H]
- nonanoate (MNXM12480; chebi:32361), C9H17O2, charge -1, SMILES CCCCCCCCC(=O)[O-]
- 4-Hydroperoxy-2-nonenal (MNXM14753; chebi:171939), C9H16O3, charge 0, SMILES CCCCCC(/C=C/C=O)OO

The same reaction in each source database:
- BiGG RE3411C (RE3411): Nonanoate + 4-hydroperoxy-2-nonenal = H2O H2O + 13(S)-HPODE(1-)
- BiGG RE3411C_1 (RE3411C): Nonanoate + 4-hydroperoxy-2-nonenal = H+ + H2O H2O + 13(S)-HPODE(1-)
- VMH RE3411C: Water + h + 13-L-Hydroperoxylinoleic acid => 4-hydroperoxy-2-nonenal + nonanoate
